Alpha-D-Galactosides (cpd22354) in ModelSEED biochemistry

formula C6H11O6R, charge 0; SMILES *O[C@H]1O[C@H](CO)[C@H](O)[C@H](O)[C@H]1O

Synonyms: an alpha-D-galactoside

MetaCyc Alpha-D-Galactosides

Consumed in:
- H2O + Alpha-D-Galactosides <=> alpha-D-Galactose + RH (rxn22382, EC 3.2.1.22)
- H2O + Alpha-D-Galactosides <=> alpha-D-Galactose + Non-Galactosylated-Galactose-Acceptors (rxn40716, EC 3.2.1.22)
- LACT + Alpha-D-Galactosides <=> Alcohols + alpha-D-Galp-(1->4)-beta-D-Galp-(1->4)-D-Glcp (rxn45761)